Type: synthetic organic

Targets:
NK1 receptor [TACR1] (antagonist, selective; pIC50 8.6; human; PMID 7509807)
NK1 receptor [Tacr1] (antagonist; pIC50 6.3; rat; PMID 7509807)

Ligand: L-732,138